Curated chemical-gene interactions, Comparative Toxicogenomics Database
Organism: Cricetulus griseus

Interactions in context:
- the compound inhibits the reaction [CYP2C9 protein affects the hydroxylation of Tolbutamide] (PMID 9004453)

Compound: Sulfaphenazole (MeSH D013426)
